MICU1: pathway-derived functional interactions
Reactome functional interaction network. Organism: Homo sapiens.

- MICU1 is functionally linked, without direction, to [same complex, shared input] MCU, MCUB, MICU2, MICU3, SMDT1.